alms1 (ZFIN:ZDB-GENE-030131-4837)
Organism: Danio rerio
Type: Gene Ontology causal activity model

Annotated activities:
- alms1 acts causally upstream of or within animal organ morphogenesis [PMID 31220269]
- alms1 acts causally upstream of or within D-glucose import across plasma membrane [PMID 31220269]
- alms1 acts causally upstream of or within pancreas regeneration [PMID 26494903]
- alms1 acts causally upstream of or within type B pancreatic cell proliferation [PMID 26494903]